Reaction: Iridotrial (MNXM1371972) + 2 [Oxidized NADPH---hemoprotein reductase] (MNXM729103) + 3 H2O (WATER) = 2 [Reduced NADPH---hemoprotein reductase] (MNXM728239) + cis-trans-nepetalactol (MNXM735328) + 2 O2 (MNXM735438)
Not balanced or not checked.
Compounds:
- Iridotrial (MNXM1371972; chebi:5968), C10H14O3, charge 0, SMILES C[C@H]1CC[C@H](/C(C=O)=C/O)[C@@H]1C=O
- [Oxidized NADPH---hemoprotein reductase] (MNXM729103; keggC:C03161)
- H2O (WATER; mnx:WATER), H2O, charge 0, SMILES [H]O[H]
- [Reduced NADPH---hemoprotein reductase] (MNXM728239; keggC:C03024)
- cis-trans-nepetalactol (MNXM735328; chebi:71494), C10H16O2, charge 0, SMILES CC1=COC(O)[C@H]2[C@@H]1CC[C@@H]2C
- O2 (MNXM735438; chebi:15379), O2, charge 0, SMILES O=O

The same reaction in each source database:
- KEGG: cis-trans-Nepetalactol + 2 [Reduced NADPH---hemoprotein reductase] + 2 Oxygen <=> Iridotrial + 2 [Oxidized NADPH---hemoprotein reductase] + 3 H2O

Names: nepetalactol monooxygenase
EC numbers: 1.14.14.161 (nepetalactol monooxygenase)
Source identifiers: KEGG R12181
MetaNetX MNXR163694
